A pathway curated in 69 organisms.

- Cytochrome P450 3A4 (EC 1.14.14.1, 1.14.14.56, 1.14.14.73, 1.14.14.55), 1 protein: an organic molecule + reduced [NADPH--hemoprotein reductase] + O2 = an alcohol + oxidized [NADPH--hemoprotein reductase] + H2O + H(+); 17beta-estradiol + reduced [NADPH--hemoprotein reductase] + O2 = 2-hydroxy-17beta-estradiol + oxidized [NADPH--hemoprotein reductase] + H2O + H(+); 17beta-estradiol + reduced [NADPH--hemoprotein reductase] + O2 = 4-hydroxy-17beta-estradiol + oxidized [NADPH--hemoprotein reductase] + H2O + H(+); 17beta-estradiol + reduced [NADPH--hemoprotein reductase] + O2 = 16alpha,17beta-estriol + oxidized [NADPH--hemoprotein reductase] + H2O + H(+); 17beta-estradiol + reduced [NADPH--hemoprotein reductase] + O2 = 16beta,17beta-estriol + oxidized [NADPH--hemoprotein reductase] + H2O + H(+); estrone + reduced [NADPH--hemoprotein reductase] + O2 = 2-hydroxyestrone + oxidized [NADPH--hemoprotein reductase] + H2O + H(+); estrone + reduced [NADPH--hemoprotein reductase] + O2 = 4-hydroxyestrone + oxidized [NADPH--hemoprotein reductase] + H2O + H(+); estrone + reduced [NADPH--hemoprotein reductase] + O2 = 16alpha-hydroxyestrone + oxidized [NADPH--hemoprotein reductase] + H2O + H(+); testosterone + reduced [NADPH--hemoprotein reductase] + O2 = 1beta-hydroxytestosterone + oxidized [NADPH--hemoprotein reductase] + H2O + H(+); testosterone + reduced [NADPH--hemoprotein reductase] + O2 = 2beta-hydroxytestosterone + oxidized [NADPH--hemoprotein reductase] + H2O + H(+); testosterone + reduced [NADPH--hemoprotein reductase] + O2 = 6beta,17beta-dihydroxyandrost-4-en-3-one + oxidized [NADPH--hemoprotein reductase] + H2O + H(+); testosterone + reduced [NADPH--hemoprotein reductase] + O2 = 11beta,17beta-dihydroxyandrost-4-ene-3-one + oxidized [NADPH--hemoprotein reductase] + H2O + H(+); 17beta-hydroxy-5alpha-androstan-3-one + reduced [NADPH--hemoprotein reductase] + O2 = 17beta,18-dihydroxy-3-oxo-5alpha-androstanone + oxidized [NADPH--hemoprotein reductase] + H2O + H(+); 17beta-hydroxy-5alpha-androstan-3-one + reduced [NADPH--hemoprotein reductase] + O2 = 17beta,19-dihydroxy-3-oxo-5alpha-androstanone + oxidized [NADPH--hemoprotein reductase] + H2O + H(+); androst-4-ene-3,17-dione + reduced [NADPH--hemoprotein reductase] + O2 = 6beta-hydroxyandrost-4-ene-3,17-dione + oxidized [NADPH--hemoprotein reductase] + H2O + H(+); progesterone + reduced [NADPH--hemoprotein reductase] + O2 = 6beta-hydroxyprogesterone + oxidized [NADPH--hemoprotein reductase] + H2O + H(+); progesterone + reduced [NADPH--hemoprotein reductase] + O2 = 16alpha-hydroxyprogesterone + oxidized [NADPH--hemoprotein reductase] + H2O + H(+); cortisone + reduced [NADPH--hemoprotein reductase] + O2 = 6beta-hydroxycortisone + oxidized [NADPH--hemoprotein reductase] + H2O + H(+); cortisol + reduced [NADPH--hemoprotein reductase] + O2 = 6beta-hydroxycortisol + oxidized [NADPH--hemoprotein reductase] + H2O + H(+); cholesterol + reduced [NADPH--hemoprotein reductase] + O2 = 25-hydroxycholesterol + oxidized [NADPH--hemoprotein reductase] + H2O + H(+); cholesterol + reduced [NADPH--hemoprotein reductase] + O2 = 4beta-hydroxycholesterol + oxidized [NADPH--hemoprotein reductase] + H2O + H(+); cholesterol + reduced [NADPH--hemoprotein reductase] + O2 = (22R)-hydroxycholesterol + oxidized [NADPH--hemoprotein reductase] + H2O + H(+); cholesterol + reduced [NADPH--hemoprotein reductase] + O2 = (24R)-hydroxycholesterol + oxidized [NADPH--hemoprotein reductase] + H2O + H(+); cholesterol + reduced [NADPH--hemoprotein reductase] + O2 = 26-hydroxycholesterol + oxidized [NADPH--hemoprotein reductase] + H2O + H(+); (9Z,12Z)-octadecadienoate + reduced [NADPH--hemoprotein reductase] + O2 = 11-hydroxy-(9Z,12Z)-octadecadienoate + oxidized [NADPH--hemoprotein reductase] + H2O + H(+); (5Z,8Z,11Z,14Z)-eicosatetraenoate + reduced [NADPH--hemoprotein reductase] + O2 = 7-hydroxy-(5Z,8Z,11Z,14Z)-eicosatetraenoate + oxidized [NADPH--hemoprotein reductase] + H2O + H(+); (5Z,8Z,11Z,14Z)-eicosatetraenoate + reduced [NADPH--hemoprotein reductase] + O2 = 10-hydroxy-(5Z,8Z,11Z,14Z)-eicosatetraenoate + oxidized [NADPH--hemoprotein reductase] + H2O + H(+); (5Z,8Z,11Z,14Z)-eicosatetraenoate + reduced [NADPH--hemoprotein reductase] + O2 = 13-hydroxy-(5Z,8Z,11Z,14Z)-eicosatetraenoate + oxidized [NADPH--hemoprotein reductase] + H2O + H(+); (5Z,8Z,11Z,14Z)-eicosatetraenoate + reduced [NADPH--hemoprotein reductase] + O2 = (14R,15S)-epoxy-(5Z,8Z,11Z)-eicosatrienoate + oxidized [NADPH--hemoprotein reductase] + H2O + H(+); (5Z,8Z,11Z,14Z)-eicosatetraenoate + reduced [NADPH--hemoprotein reductase] + O2 = (14S,15R)-epoxy-(5Z,8Z,11Z)-eicosatrienoate + oxidized [NADPH--hemoprotein reductase] + H2O + H(+); (5Z,8Z,11Z,14Z,17Z)-eicosapentaenoate + reduced [NADPH--hemoprotein reductase] + O2 = (17R,18S)-epoxy-(5Z,8Z,11Z,14Z)-eicosatetraenoate + oxidized [NADPH--hemoprotein reductase] + H2O + H(+); (4Z,7Z,10Z,13Z,16Z,19Z)-docosahexaenoate + reduced [NADPH--hemoprotein reductase] + O2 = (19R,20S)-epoxy-(4Z,7Z,10Z,13Z,16Z)-docosapentaenoate + oxidized [NADPH--hemoprotein reductase] + H2O + H(+); (4Z,7Z,10Z,13Z,16Z,19Z)-docosahexaenoate + reduced [NADPH--hemoprotein reductase] + O2 = (19S,20R)-epoxy-(4Z,7Z,10Z,13Z,16Z)-docosapentaenoate + oxidized [NADPH--hemoprotein reductase] + H2O + H(+); N-(5Z,8Z,11Z,14Z-eicosatetraenoyl)-ethanolamine + reduced [NADPH--hemoprotein reductase] + O2 = N-(8,9-epoxy-5Z,11Z,14Z-eicosatrienoyl)-ethanolamine + oxidized [NADPH--hemoprotein reductase] + H2O + H(+); N-(5Z,8Z,11Z,14Z-eicosatetraenoyl)-ethanolamine + reduced [NADPH--hemoprotein reductase] + O2 = N-(11,12-epoxy-5Z,8Z,14Z-eicosatrienoyl)-ethanolamine + oxidized [NADPH--hemoprotein reductase] + H2O + H(+); N-(5Z,8Z,11Z,14Z-eicosatetraenoyl)-ethanolamine + reduced [NADPH--hemoprotein reductase] + O2 = N-(14,15-epoxy-5Z,8Z,11Z-eicosatrienoyl)-ethanolamine + oxidized [NADPH--hemoprotein reductase] + H2O + H(+); all-trans-retinol + reduced [NADPH--hemoprotein reductase] + O2 = all-trans-retinal + oxidized [NADPH--hemoprotein reductase] + 2 H2O + H(+); all-trans-retinoate + reduced [NADPH--hemoprotein reductase] + O2 = all-trans-4-hydroxyretinoate + oxidized [NADPH--hemoprotein reductase] + H2O + H(+); quinine + reduced [NADPH--hemoprotein reductase] + O2 = 3-hydroxyquinine + oxidized [NADPH--hemoprotein reductase] + H2O + H(+); fenbendazole + reduced [NADPH--hemoprotein reductase] + O2 = fenbendazole S-oxide + oxidized [NADPH--hemoprotein reductase] + H2O + H(+); albendazole + reduced [NADPH--hemoprotein reductase] + O2 = albendazole S-oxide + oxidized [NADPH--hemoprotein reductase] + H2O + H(+); 1,8-cineole + reduced [NADPH--hemoprotein reductase] + O2 = 2-exo-hydroxy-1,8-cineole + oxidized [NADPH--hemoprotein reductase] + H2O + H(+); 1,4-cineole + reduced [NADPH--hemoprotein reductase] + O2 = 2-exo-hydroxy-1,4-cineole + oxidized [NADPH--hemoprotein reductase] + H2O + H(+)
- Cytochrome P450 4F8 (EC 1.14.14.1), 1 protein: an organic molecule + reduced [NADPH--hemoprotein reductase] + O2 = an alcohol + oxidized [NADPH--hemoprotein reductase] + H2O + H(+); (5Z,8Z,11Z,14Z)-eicosatetraenoate + reduced [NADPH--hemoprotein reductase] + O2 = (18R)-hydroxy-(5Z,8Z,11Z,14Z)-eicosatetraenoate + oxidized [NADPH--hemoprotein reductase] + H2O + H(+); (4Z,7Z,10Z,13Z,16Z)-docosapentaenoate + reduced [NADPH--hemoprotein reductase] + O2 = 20-hydroxy-(4Z,7Z,10Z,13Z,16Z)-docosapentaenoate + oxidized [NADPH--hemoprotein reductase] + H2O + H(+); prostaglandin H1 + reduced [NADPH--hemoprotein reductase] + O2 = 19-hydroxyprostaglandin H1 + oxidized [NADPH--hemoprotein reductase] + H2O + H(+); prostaglandin H2 + reduced [NADPH--hemoprotein reductase] + O2 = 19-hydroxyprostaglandin H2 + oxidized [NADPH--hemoprotein reductase] + H2O + H(+); prostaglandin I2 + reduced [NADPH--hemoprotein reductase] + O2 = 19-hydroxy-prostaglandin I2 + oxidized [NADPH--hemoprotein reductase] + H2O + H(+); (4Z,7Z,10Z,13Z,16Z,19Z)-docosahexaenoate + reduced [NADPH--hemoprotein reductase] + O2 = 10,11-epoxy-(4Z,7Z,13Z,16Z,19Z)-docosapentaenoate + oxidized [NADPH--hemoprotein reductase] + H2O + H(+); (4Z,7Z,10Z,13Z,16Z,19Z)-docosahexaenoate + reduced [NADPH--hemoprotein reductase] + O2 = 13,14-epoxy-(4Z,7Z,10Z,16Z,19Z)-docosapentaenoate + oxidized [NADPH--hemoprotein reductase] + H2O + H(+); (4Z,7Z,10Z,13Z,16Z,19Z)-docosahexaenoate + reduced [NADPH--hemoprotein reductase] + O2 = 16,17-epoxy-(4Z,7Z,10Z,13Z,19Z)-docosapentaenoate + oxidized [NADPH--hemoprotein reductase] + H2O + H(+); (4Z,7Z,10Z,13Z,16Z,19Z)-docosahexaenoate + reduced [NADPH--hemoprotein reductase] + O2 = 19,20-epoxy-(4Z,7Z,10Z,13Z,16Z)-docosapentaenoate + oxidized [NADPH--hemoprotein reductase] + H2O + H(+); (7Z,10Z,13Z,16Z,19Z)-docosapentaenoate + reduced [NADPH--hemoprotein reductase] + O2 = 10,11-epoxy-(7Z,13Z,16Z,19Z)-docosatetraenoate + oxidized [NADPH--hemoprotein reductase] + H2O + H(+); (7Z,10Z,13Z,16Z,19Z)-docosapentaenoate + reduced [NADPH--hemoprotein reductase] + O2 = 13,14-epoxy-(7Z,10Z,16Z,19Z)-docosatetraenoate + oxidized [NADPH--hemoprotein reductase] + H2O + H(+); (7Z,10Z,13Z,16Z,19Z)-docosapentaenoate + reduced [NADPH--hemoprotein reductase] + O2 = 16,17-epoxy-(7Z,10Z,13Z,19Z)-docosatetraenoate + oxidized [NADPH--hemoprotein reductase] + H2O + H(+); (7Z,10Z,13Z,16Z,19Z)-docosapentaenoate + reduced [NADPH--hemoprotein reductase] + O2 = 19,20-epoxy-(7Z,10Z,13Z,16Z)-docosatetraenoate + oxidized [NADPH--hemoprotein reductase] + H2O + H(+)
- Thromboxane-A synthase (EC 5.3.99.5, 4.2.1.152), 1 protein: prostaglandin H2 = thromboxane A2; prostaglandin H2 = (12S)-hydroxy-(5Z,8E,10E)-heptadecatrienoate + malonaldehyde; a hydroperoxyeicosatetraenoate = an oxoeicosatetraenoate + H2O; (15S)-hydroperoxy-(5Z,8Z,11Z,13E)-eicosatetraenoate = 15-oxo-(5Z,8Z,11Z,13E)-eicosatetraenoate + H2O; (15S)-hydroperoxy-(5Z,8Z,11Z,13E)-eicosatetraenoate + AH2 = (15S)-hydroxy-(5Z,8Z,11Z,13E)-eicosatetraenoate + A + H2O
- Acyl-coenzyme A thioesterase 3 (EC 3.1.2.2), 1 protein: hexadecanoyl-CoA + H2O = hexadecanoate + CoA + H(+); decanoyl-CoA + H2O = decanoate + CoA + H(+); dodecanoyl-CoA + H2O = dodecanoate + CoA + H(+); tetradecanoyl-CoA + H2O = tetradecanoate + CoA + H(+); octadecanoyl-CoA + H2O = octadecanoate + CoA + H(+); eicosanoyl-CoA + H2O = eicosanoate + CoA + H(+); (9Z)-octadecenoyl-CoA + H2O = (9Z)-octadecenoate + CoA + H(+); (9Z,12Z)-octadecadienoyl-CoA + H2O = (9Z,12Z)-octadecadienoate + CoA + H(+); (5Z,8Z,11Z,14Z)-eicosatetraenoyl-CoA + H2O = (5Z,8Z,11Z,14Z)-eicosatetraenoate + CoA + H(+); tetracosanoyl-CoA + H2O = tetracosanoate + CoA + H(+); hexacosanoyl-CoA + H2O = hexacosanoate + CoA + H(+); docosanoyl-CoA + H2O = docosanoate + CoA + H(+); (9Z)-hexadecenoyl-CoA + H2O = (9Z)-hexadecenoate + CoA + H(+)
- Peroxisomal succinyl-coenzyme A thioesterase (EC 3.1.2.3), 1 protein: succinyl-CoA + H2O = succinate + CoA + H(+); glutaryl-CoA + H2O = glutarate + CoA + H(+)
- Acyl-coenzyme A thioesterase 5 (EC 3.1.2.2), 1 protein: hexadecanoyl-CoA + H2O = hexadecanoate + CoA + H(+); decanoyl-CoA + H2O = decanoate + CoA + H(+); octanoyl-CoA + H2O = octanoate + CoA + H(+); dodecanoyl-CoA + H2O = dodecanoate + CoA + H(+); tetradecanoyl-CoA + H2O = tetradecanoate + CoA + H(+); octadecanoyl-CoA + H2O = octadecanoate + CoA + H(+); eicosanoyl-CoA + H2O = eicosanoate + CoA + H(+); (9Z)-octadecenoyl-CoA + H2O = (9Z)-octadecenoate + CoA + H(+); (9Z,12Z)-octadecadienoyl-CoA + H2O = (9Z,12Z)-octadecadienoate + CoA + H(+); (5Z,8Z,11Z,14Z)-eicosatetraenoyl-CoA + H2O = (5Z,8Z,11Z,14Z)-eicosatetraenoate + CoA + H(+); (9Z)-hexadecenoyl-CoA + H2O = (9Z)-hexadecenoate + CoA + H(+)
- Cytochrome P450 4A12A (EC 1.14.14.1), 1 protein: an organic molecule + reduced [NADPH--hemoprotein reductase] + O2 = an alcohol + oxidized [NADPH--hemoprotein reductase] + H2O + H(+); dodecanoate + reduced [NADPH--hemoprotein reductase] + O2 = 11-hydroxydodecanoate + oxidized [NADPH--hemoprotein reductase] + H2O + H(+); dodecanoate + reduced [NADPH--hemoprotein reductase] + O2 = 12-hydroxydodecanoate + oxidized [NADPH--hemoprotein reductase] + H2O + H(+); (5Z,8Z,11Z,14Z)-eicosatetraenoate + reduced [NADPH--hemoprotein reductase] + O2 = 19-hydroxy-(5Z,8Z,11Z,14Z)-eicosatetraenoate + oxidized [NADPH--hemoprotein reductase] + H2O + H(+); (5Z,8Z,11Z,14Z)-eicosatetraenoate + reduced [NADPH--hemoprotein reductase] + O2 = 20-hydroxy-(5Z,8Z,11Z,14Z)-eicosatetraenoate + oxidized [NADPH--hemoprotein reductase] + H2O + H(+); 20-hydroxy-(5Z,8Z,11Z,14Z)-eicosatetraenoate + reduced [NADPH--hemoprotein reductase] + O2 = 20-oxo-(5Z,8Z,11Z,14Z)-eicosatetraenoate + oxidized [NADPH--hemoprotein reductase] + 2 H2O + H(+); 20-oxo-(5Z,8Z,11Z,14Z)-eicosatetraenoate + reduced [NADPH--hemoprotein reductase] + O2 = (5Z,8Z,11Z,14Z)-eicosatetraenedioate + oxidized [NADPH--hemoprotein reductase] + H2O + 2 H(+); (5Z,8Z,11Z,14Z,17Z)-eicosapentaenoate + reduced [NADPH--hemoprotein reductase] + O2 = 19-hydroxy-(5Z,8Z,11Z,14Z,17Z)-eicosapentaenoate + oxidized [NADPH--hemoprotein reductase] + H2O + H(+); (5Z,8Z,11Z,14Z,17Z)-eicosapentaenoate + reduced [NADPH--hemoprotein reductase] + O2 = 20-hydroxy-(5Z,8Z,11Z,14Z,17Z)-eicosapentaenoate + oxidized [NADPH--hemoprotein reductase] + H2O + H(+); (5Z,8Z,11Z,14Z,17Z)-eicosapentaenoate + reduced [NADPH--hemoprotein reductase] + O2 = (17S,18R)-epoxy-(5Z,8Z,11Z,14Z)-eicosatetraenoate + oxidized [NADPH--hemoprotein reductase] + H2O + H(+); (5Z,8Z,11Z,14Z,17Z)-eicosapentaenoate + reduced [NADPH--hemoprotein reductase] + O2 = (17R,18S)-epoxy-(5Z,8Z,11Z,14Z)-eicosatetraenoate + oxidized [NADPH--hemoprotein reductase] + H2O + H(+)
- Cytochrome P450 4A12B (EC 1.14.14.1), 1 protein: an organic molecule + reduced [NADPH--hemoprotein reductase] + O2 = an alcohol + oxidized [NADPH--hemoprotein reductase] + H2O + H(+); dodecanoate + reduced [NADPH--hemoprotein reductase] + O2 = 11-hydroxydodecanoate + oxidized [NADPH--hemoprotein reductase] + H2O + H(+); dodecanoate + reduced [NADPH--hemoprotein reductase] + O2 = 12-hydroxydodecanoate + oxidized [NADPH--hemoprotein reductase] + H2O + H(+); (5Z,8Z,11Z,14Z)-eicosatetraenoate + reduced [NADPH--hemoprotein reductase] + O2 = 18-hydroxy-(5Z,8Z,11Z,14Z)-eicosatetraenoate + oxidized [NADPH--hemoprotein reductase] + H2O + H(+); (5Z,8Z,11Z,14Z)-eicosatetraenoate + reduced [NADPH--hemoprotein reductase] + O2 = 19-hydroxy-(5Z,8Z,11Z,14Z)-eicosatetraenoate + oxidized [NADPH--hemoprotein reductase] + H2O + H(+); (5Z,8Z,11Z,14Z)-eicosatetraenoate + reduced [NADPH--hemoprotein reductase] + O2 = 20-hydroxy-(5Z,8Z,11Z,14Z)-eicosatetraenoate + oxidized [NADPH--hemoprotein reductase] + H2O + H(+); (5Z,8Z,11Z,14Z,17Z)-eicosapentaenoate + reduced [NADPH--hemoprotein reductase] + O2 = 19-hydroxy-(5Z,8Z,11Z,14Z,17Z)-eicosapentaenoate + oxidized [NADPH--hemoprotein reductase] + H2O + H(+); (5Z,8Z,11Z,14Z,17Z)-eicosapentaenoate + reduced [NADPH--hemoprotein reductase] + O2 = 20-hydroxy-(5Z,8Z,11Z,14Z,17Z)-eicosapentaenoate + oxidized [NADPH--hemoprotein reductase] + H2O + H(+); (5Z,8Z,11Z,14Z,17Z)-eicosapentaenoate + reduced [NADPH--hemoprotein reductase] + O2 = (17S,18R)-epoxy-(5Z,8Z,11Z,14Z)-eicosatetraenoate + oxidized [NADPH--hemoprotein reductase] + H2O + H(+); (5Z,8Z,11Z,14Z,17Z)-eicosapentaenoate + reduced [NADPH--hemoprotein reductase] + O2 = (17R,18S)-epoxy-(5Z,8Z,11Z,14Z)-eicosatetraenoate + oxidized [NADPH--hemoprotein reductase] + H2O + H(+)
- Cytochrome P450 4A14, 1 protein: dodecanoate + reduced [NADPH--hemoprotein reductase] + O2 = 12-hydroxydodecanoate + oxidized [NADPH--hemoprotein reductase] + H2O + H(+); dodecanoate + reduced [NADPH--hemoprotein reductase] + O2 = 11-hydroxydodecanoate + oxidized [NADPH--hemoprotein reductase] + H2O + H(+); (5Z,8Z,11Z,14Z)-eicosatetraenoate + reduced [NADPH--hemoprotein reductase] + O2 = 11,12-epoxy-(5Z,8Z,14Z)-eicosatrienoate + oxidized [NADPH--hemoprotein reductase] + H2O + H(+)
- Cytochrome P450 4A12 (EC 1.14.14.1), 1 protein: an organic molecule + reduced [NADPH--hemoprotein reductase] + O2 = an alcohol + oxidized [NADPH--hemoprotein reductase] + H2O + H(+); dodecanoate + reduced [NADPH--hemoprotein reductase] + O2 = 12-hydroxydodecanoate + oxidized [NADPH--hemoprotein reductase] + H2O + H(+); dodecanoate + reduced [NADPH--hemoprotein reductase] + O2 = (11R)-hydroxydodecanoate + oxidized [NADPH--hemoprotein reductase] + H2O + H(+); (5Z,8Z,11Z,14Z)-eicosatetraenoate + reduced [NADPH--hemoprotein reductase] + O2 = 20-hydroxy-(5Z,8Z,11Z,14Z)-eicosatetraenoate + oxidized [NADPH--hemoprotein reductase] + H2O + H(+); prostaglandin A1 + reduced [NADPH--hemoprotein reductase] + O2 = 20-hydroxy prostaglandin A1 + oxidized [NADPH--hemoprotein reductase] + H2O + H(+)
- Cytochrome P450 4A14 (EC 1.14.14.80), 1 protein: an omega-methyl-long-chain fatty acid + reduced [NADPH--hemoprotein reductase] + O2 = an omega-hydroxy-long-chain fatty acid + oxidized [NADPH--hemoprotein reductase] + H2O + H(+); dodecanoate + reduced [NADPH--hemoprotein reductase] + O2 = (11R)-hydroxydodecanoate + oxidized [NADPH--hemoprotein reductase] + H2O + H(+); dodecanoate + reduced [NADPH--hemoprotein reductase] + O2 = 12-hydroxydodecanoate + oxidized [NADPH--hemoprotein reductase] + H2O + H(+); tetradecanoate + reduced [NADPH--hemoprotein reductase] + O2 = 14-hydroxytetradecanoate + oxidized [NADPH--hemoprotein reductase] + H2O + H(+)
- Cytochrome P450 4A2 (EC 1.14.14.80), 1 protein: an omega-methyl-long-chain fatty acid + reduced [NADPH--hemoprotein reductase] + O2 = an omega-hydroxy-long-chain fatty acid + oxidized [NADPH--hemoprotein reductase] + H2O + H(+); dodecanoate + reduced [NADPH--hemoprotein reductase] + O2 = (11R)-hydroxydodecanoate + oxidized [NADPH--hemoprotein reductase] + H2O + H(+); dodecanoate + reduced [NADPH--hemoprotein reductase] + O2 = 12-hydroxydodecanoate + oxidized [NADPH--hemoprotein reductase] + H2O + H(+); tetradecanoate + reduced [NADPH--hemoprotein reductase] + O2 = 14-hydroxytetradecanoate + oxidized [NADPH--hemoprotein reductase] + H2O + H(+); hexadecanoate + reduced [NADPH--hemoprotein reductase] + O2 = 16-hydroxyhexadecanoate + oxidized [NADPH--hemoprotein reductase] + H2O + H(+)
- Medium-chain-fatty-acid--CoA ligase (EC 6.2.1.2), 1 protein: a medium-chain fatty acid + ATP + CoA = a medium-chain fatty acyl-CoA + AMP + diphosphate
- Allene oxide synthase-lipoxygenase protein (EC 4.2.1.-, 1.13.11.40), 1 protein: (5Z,8Z,11Z,14Z)-eicosatetraenoate + O2 = (8R)-hydroperoxy-(5Z,9E,11Z,14Z)-eicosatetraenoate; (8R)-hydroperoxy-(5Z,9E,11Z,14Z)-eicosatetraenoate = 8,9-epoxy-(5Z,9E,11Z,14Z)-eicosatetraenoate + H2O; (5Z,8Z,11Z,14Z,17Z)-eicosapentaenoate + O2 = (8R)-hydroperoxy-(5Z,9E,11Z,14Z,17Z)-eicosapentaenoate; (4Z,7Z,10Z,13Z,16Z,19Z)-docosahexaenoate + O2 = 10-hydroperoxy-(4Z,7Z,11E,13Z,16Z,19Z)-docosahexaenoate; (8Z,11Z,14Z)-eicosatrienoate + O2 = (8R)-hydroperoxy-(9E,11Z,14Z)-eicosatrienoate; (8Z,11Z,14Z)-eicosatrienoate + O2 = 10-hydroperoxy-(8Z,11Z,14Z)-eicosatrienoate; (8Z,11Z,14Z)-eicosatrienoate + O2 = 11-hydroperoxy-(8Z,12E,14Z)-eicosatrienoate
- Lauric acid 10-hydroxylase (EC 1.14.14.-), 1 protein: an omega-methyl-medium-chain fatty acid + reduced [NADPH--hemoprotein reductase] + O2 = an omega-hydroxy-medium-chain fatty acid + oxidized [NADPH--hemoprotein reductase] + H2O + H(+); decanoate + reduced [NADPH--hemoprotein reductase] + O2 = 10-hydroxydecanoate + oxidized [NADPH--hemoprotein reductase] + H2O + H(+); dodecanoate + reduced [NADPH--hemoprotein reductase] + O2 = 12-hydroxydodecanoate + oxidized [NADPH--hemoprotein reductase] + H2O + H(+)
- 3-ketoacyl CoA thiolase 1, peroxisomal (EC 2.3.1.16), 1 protein: an acyl-CoA + acetyl-CoA = a 3-oxoacyl-CoA + CoA
- CLA biosynthesis isomerase (EC 5.3.3.-), 1 protein: 10-oxo-(12Z)-octadecenoate = 10-oxo-(11E)-octadecenoate
- CLA biosynthesis dehydrogenase/reductase (EC 1.1.1.-), 1 protein: (10S)-hydroxy-(12Z)-octadecenoate + NAD(+) = 10-oxo-(12Z)-octadecenoate + NADH + H(+); 10-oxo-(11E)-octadecenoate + NADH + H(+) = 10-hydroxy-(11E)-octadecenoate + NAD(+); 10-oxooctadecanoate + NADH + H(+) = 10-hydroxyoctadecanoate + NAD(+)
- CLA biosynthesis enone reductase (EC 1.3.1.-), 1 protein: 10-oxo-(11E)-octadecenoate + NADH + H(+) = 10-oxooctadecanoate + NAD(+)
- Linoleate hydratase (EC 4.2.1.-), 1 protein: (9Z,12Z)-octadecadienoate + H2O = (10S)-hydroxy-(12Z)-octadecenoate; (10E,12Z)-octadecadienoate + H2O = (10S)-hydroxy-(12Z)-octadecenoate; (9Z)-octadecenoate + H2O = 10-hydroxyoctadecanoate; (10E)-octadecenoate + H2O = 10-hydroxyoctadecanoate; (9E,11E)-octadecadienoate + H2O = 10-hydroxy-(11E)-octadecenoate; (9Z,11E)-octadecadienoate + H2O = 10-hydroxy-(11E)-octadecenoate; (9Z)-hexadecenoate + H2O = 10-hydroxyhexadecanoate; (9Z,12Z,15Z)-octadecatrienoate + H2O = (10S)-hydroxy-(12Z,15Z)-octadecadienoate; (6Z,9Z,12Z)-octadecatrienoate + H2O = (10S)-hydroxy-(6Z,12Z)-octadecadienoate; (6Z,9Z,12Z,15Z)-octadecatetraenoate + H2O = (10S)-hydroxy-(6Z,12Z,15Z)-octadecatrienoate
- Acyl carrier protein MT0109, 1 protein
- Acyl carrier protein Rv0100, 1 protein
- 3-oxoacyl-[acyl-carrier-protein] reductase [NADH] (EC 1.1.1.212), 1 protein: a (3R)-hydroxyacyl-[ACP] + NAD(+) = a 3-oxoacyl-[ACP] + NADH + H(+); 3-hydroxybutanoyl-CoA + NAD(+) = acetoacetyl-CoA + NADH + H(+); (3R)-hydroxyhexanoyl-CoA + NAD(+) = 3-oxohexanoyl-CoA + NADH + H(+); (3R)-3-hydroxydecanoyl-CoA + NAD(+) = 3-oxodecanoyl-CoA + NADH + H(+)
- Medium/long-chain-fatty-acid--CoA ligase FadD8 (EC 6.2.1.2, 6.2.1.3), 1 protein: a medium-chain fatty acid + ATP + CoA = a medium-chain fatty acyl-CoA + AMP + diphosphate; a long-chain fatty acid + ATP + CoA = a long-chain fatty acyl-CoA + AMP + diphosphate; hexanoate + ATP + CoA = hexanoyl-CoA + AMP + diphosphate; dodecanoate + ATP + CoA = dodecanoyl-CoA + AMP + diphosphate; hexadecanoate + ATP + CoA = hexadecanoyl-CoA + AMP + diphosphate
- Mycoketide-CoA synthase (EC 2.3.1.295), 1 protein: a medium-chain fatty acyl-CoA + 5 (S)-methylmalonyl-CoA + 5 malonyl-CoA + 22 NADPH + 32 H(+) = a mycoketide-CoA + 10 CO2 + 22 NADP(+) + 10 CoA + 11 H2O
- Fatty acid desaturase (EC 1.14.19.-), 1 protein
- 3-methylmercaptopropionyl-CoA ligase (EC 6.2.1.44), 1 protein: 3-(methylsulfanyl)propanoate + ATP + CoA = 3-(methylsulfanyl)propanoyl-CoA + AMP + diphosphate
- Fatty acid double-bond hydratase (EC 4.2.1.-), 1 protein: (9Z)-hexadecenoate + H2O = 10-hydroxyhexadecanoate; (9Z)-octadecenoate + H2O = 10-hydroxyoctadecanoate; (9Z,12Z)-octadecadienoate + H2O = (12Z)-10-hydroxyoctadecenoate; (9Z,12Z,15Z)-octadecatrienoate + H2O = (12Z,15Z)-10-hydroxyoctadecadienoate
- N-acylethanolamine-hydrolyzing acid amidase (EC 3.5.1.60), 1 protein: N-hexadecanoylethanolamine + H2O = ethanolamine + hexadecanoate; an N-(long-chain fatty acyl)ethanolamine + H2O = a long-chain fatty acid + ethanolamine
- Probable phytanoyl-CoA dioxygenase (EC 1.14.11.18), 1 protein: phytanoyl-CoA + 2-oxoglutarate + O2 = 2-hydroxyphytanoyl-CoA + succinate + CO2
- Delta(9)-fatty-acid desaturase fat-6 (EC 1.14.19.-, 1.14.19.1), 1 protein: octadecanoyl-CoA + 2 Fe(II)-[cytochrome b5] + O2 + 2 H(+) = (9Z)-octadecenoyl-CoA + 2 Fe(III)-[cytochrome b5] + 2 H2O; hexadecanoyl-CoA + 2 Fe(II)-[cytochrome b5] + O2 + 2 H(+) = (9Z)-hexadecenoyl-CoA + 2 Fe(III)-[cytochrome b5] + 2 H2O; heptadecanoyl-CoA + 2 Fe(II)-[cytochrome b5] + O2 + 2 H(+) = (9Z)-heptadecenoyl-CoA + 2 Fe(III)-[cytochrome b5] + 2 H2O; (11E)-octadecenoyl-CoA + 2 Fe(II)-[cytochrome b5] + O2 + 2 H(+) = (9Z,11E)-octadecadienoyl-CoA + 2 Fe(III)-[cytochrome b5] + 2 H2O
- Delta(9)-fatty-acid desaturase fat-7 (EC 1.14.19.-, 1.14.19.1), 1 protein: octadecanoyl-CoA + 2 Fe(II)-[cytochrome b5] + O2 + 2 H(+) = (9Z)-octadecenoyl-CoA + 2 Fe(III)-[cytochrome b5] + 2 H2O; hexadecanoyl-CoA + 2 Fe(II)-[cytochrome b5] + O2 + 2 H(+) = (9Z)-hexadecenoyl-CoA + 2 Fe(III)-[cytochrome b5] + 2 H2O; heptadecanoyl-CoA + 2 Fe(II)-[cytochrome b5] + O2 + 2 H(+) = (9Z)-heptadecenoyl-CoA + 2 Fe(III)-[cytochrome b5] + 2 H2O; (11E)-octadecenoyl-CoA + 2 Fe(II)-[cytochrome b5] + O2 + 2 H(+) = (9Z,11E)-octadecadienoyl-CoA + 2 Fe(III)-[cytochrome b5] + 2 H2O
- Acyl-[acyl-carrier-protein] desaturase 4, chloroplastic (EC 1.14.19.-), 1 protein
- Phytanoyl-CoA dioxygenase 1 (EC 1.14.11.18), 1 protein: phytanoyl-CoA + 2-oxoglutarate + O2 = 2-hydroxyphytanoyl-CoA + succinate + CO2
- Phytanoyl-CoA dioxygenase 2 (EC 1.14.11.18), 1 protein: phytanoyl-CoA + 2-oxoglutarate + O2 = 2-hydroxyphytanoyl-CoA + succinate + CO2
- Acyl carrier protein BQ2027_MB0103, 1 protein
- Acyl carrier protein MmaB, 1 protein
- Acyl carrier protein ScoB, 1 protein
- Long-chain alcohol oxidase (EC 1.1.3.20), 1 protein: a long-chain primary fatty alcohol + O2 = a long-chain fatty aldehyde + H2O2; dodecan-1-ol + O2 = dodecanal + H2O2; tetradecan-1-ol + O2 = tetradecanal + H2O2; octan-1-ol + O2 = octanal + H2O2; decan-1-ol + O2 = decanal + H2O2
- Long-chain-fatty-acid--CoA ligase (EC 6.2.1.3), 1 protein: a long-chain fatty acid + ATP + CoA = a long-chain fatty acyl-CoA + AMP + diphosphate; tetradecanoate + ATP + CoA = tetradecanoyl-CoA + AMP + diphosphate; hexadecanoate + ATP + CoA = hexadecanoyl-CoA + AMP + diphosphate
- Lipoxygenase LoxA (EC 1.13.11.-, 1.13.11.33), 1 protein: (8Z,11Z,14Z)-eicosatrienoate + O2 = (15S)-hydroperoxy-(8Z,11Z,13E)-eicosatrienoate; (4Z,7Z,10Z,13Z,16Z,19Z)-docosahexaenoate + O2 = (17S)-hydroperoxy-(4Z,7Z,10Z,13Z,15E,19Z)-docosahexaenoate; (5Z,8Z,11Z,14Z)-eicosatetraenoate + O2 = (15S)-hydroperoxy-(5Z,8Z,11Z,13E)-eicosatetraenoate; (9Z,12Z)-octadecadienoate + O2 = (13S)-hydroperoxy-(9Z,11E)-octadecadienoate; (11Z,14Z)-eicosadienoate + O2 = (15S)-hydroperoxy-(11Z,13E)-eicosadienoate
- Medium-chain acyl-CoA ligase Mig (EC 6.2.1.2), 1 protein: a medium-chain fatty acid + ATP + CoA = a medium-chain fatty acyl-CoA + AMP + diphosphate; hexanoate + ATP + CoA = hexanoyl-CoA + AMP + diphosphate; heptanoate + ATP + CoA = heptanoyl-CoA + AMP + diphosphate; octanoate + ATP + CoA = octanoyl-CoA + AMP + diphosphate; decanoate + ATP + CoA = decanoyl-CoA + AMP + diphosphate; dodecanoate + ATP + CoA = dodecanoyl-CoA + AMP + diphosphate; tetradecanoate + ATP + CoA = tetradecanoyl-CoA + AMP + diphosphate; (9Z)-octadecenoate + ATP + CoA = (9Z)-octadecenoyl-CoA + AMP + diphosphate; (9Z,12Z,15Z)-octadecatrienoate + ATP + CoA = (9Z,12Z,15Z)-octadecatrienoyl-CoA + AMP + diphosphate; (5Z,8Z,11Z,14Z)-eicosatetraenoate + ATP + CoA = (5Z,8Z,11Z,14Z)-eicosatetraenoyl-CoA + AMP + diphosphate
- N-fatty-acyl-amino acid synthase/hydrolase PM20D1.1 (EC 3.5.1.114, 3.5.1.14), 1 protein: an N-acyl-L-amino acid + H2O = an L-alpha-amino acid + a carboxylate; an N-acyl-aromatic L-alpha-amino acid + H2O = an aromatic L-alpha-amino acid + a carboxylate; N-(5Z,8Z,11Z,14Z)-eicosatetraenoyl-glycine + H2O = (5Z,8Z,11Z,14Z)-eicosatetraenoate + glycine; N-hexadecanoyl-L-phenylalanine + H2O = hexadecanoate + L-phenylalanine; N-octadecanoyl-L-phenylalanine + H2O = octadecanoate + L-phenylalanine; N-(4Z,7Z,10Z,13Z,16Z,19Z-docosahexaenoyl)-L-phenylalanine + H2O = (4Z,7Z,10Z,13Z,16Z,19Z)-docosahexaenoate + L-phenylalanine; N-(9Z-octadecenoyl)-L-asparagine + H2O = L-asparagine + (9Z)-octadecenoate; (9Z)-octadecenoate + glycine = N-(9Z-octadecenoyl)glycine + H2O; N-(9Z-octadecenoyl)-L-lysine + H2O = L-lysine + (9Z)-octadecenoate; N-(9Z-octadecenoyl)-L-methionine + H2O = (9Z)-octadecenoate + L-methionine; N-(9Z-octadecenoyl)-L-serine + H2O = L-serine + (9Z)-octadecenoate; N-(9Z-octadecenoyl)-L-tryptophan + H2O = L-tryptophan + (9Z)-octadecenoate; N-(9Z-octadecenoyl)-L-tyrosine + H2O = L-tyrosine + (9Z)-octadecenoate; N-(9Z-octadecenoyl)-L-glutamine + H2O = L-glutamine + (9Z)-octadecenoate; N-(5Z,8Z,11Z,14Z-eicosatetraenoyl)-L-serine + H2O = (5Z,8Z,11Z,14Z)-eicosatetraenoate + L-serine; (5Z,8Z,11Z,14Z)-eicosatetraenoate + L-phenylalanine = N-(5Z,8Z,11Z,14Z-eicosatetraenoyl)-L-phenylalanine + H2O; N-(9Z-octadecenoyl)-L-leucine + H2O = L-leucine + (9Z)-octadecenoate; L-phenylalanine + (9Z)-octadecenoate = N-(9Z-octadecenoyl)-L-phenylalanine + H2O
- N-fatty-acyl-amino acid synthase/hydrolase PM20D1.2 (EC 3.5.1.114, 3.5.1.14), 1 protein: an N-acyl-L-amino acid + H2O = an L-alpha-amino acid + a carboxylate; an N-acyl-aromatic L-alpha-amino acid + H2O = an aromatic L-alpha-amino acid + a carboxylate; N-(5Z,8Z,11Z,14Z)-eicosatetraenoyl-glycine + H2O = (5Z,8Z,11Z,14Z)-eicosatetraenoate + glycine; N-hexadecanoyl-L-phenylalanine + H2O = hexadecanoate + L-phenylalanine; N-octadecanoyl-L-phenylalanine + H2O = octadecanoate + L-phenylalanine; N-(4Z,7Z,10Z,13Z,16Z,19Z-docosahexaenoyl)-L-phenylalanine + H2O = (4Z,7Z,10Z,13Z,16Z,19Z)-docosahexaenoate + L-phenylalanine; N-(9Z-octadecenoyl)-L-asparagine + H2O = L-asparagine + (9Z)-octadecenoate; (9Z)-octadecenoate + glycine = N-(9Z-octadecenoyl)glycine + H2O; N-(9Z-octadecenoyl)-L-lysine + H2O = L-lysine + (9Z)-octadecenoate; N-(9Z-octadecenoyl)-L-methionine + H2O = (9Z)-octadecenoate + L-methionine; N-(9Z-octadecenoyl)-L-serine + H2O = L-serine + (9Z)-octadecenoate; N-(9Z-octadecenoyl)-L-tryptophan + H2O = L-tryptophan + (9Z)-octadecenoate; N-(9Z-octadecenoyl)-L-tyrosine + H2O = L-tyrosine + (9Z)-octadecenoate; N-(9Z-octadecenoyl)-L-glutamine + H2O = L-glutamine + (9Z)-octadecenoate; N-(5Z,8Z,11Z,14Z-eicosatetraenoyl)-L-serine + H2O = (5Z,8Z,11Z,14Z)-eicosatetraenoate + L-serine; (5Z,8Z,11Z,14Z)-eicosatetraenoate + L-phenylalanine = N-(5Z,8Z,11Z,14Z-eicosatetraenoyl)-L-phenylalanine + H2O; N-(9Z-octadecenoyl)-L-leucine + H2O = L-leucine + (9Z)-octadecenoate; L-phenylalanine + (9Z)-octadecenoate = N-(9Z-octadecenoyl)-L-phenylalanine + H2O
- Putative phytanoyl-CoA dioxygenase (EC 1.14.11.18), 1 protein: phytanoyl-CoA + 2-oxoglutarate + O2 = 2-hydroxyphytanoyl-CoA + succinate + CO2
- Acyl-[acyl-carrier-protein] 6-desaturase (EC 1.14.19.26), 1 protein: hexadecanoyl-[ACP] + 2 reduced [2Fe-2S]-[ferredoxin] + O2 + 2 H(+) = (6Z)-hexadecenoyl-[ACP] + 2 oxidized [2Fe-2S]-[ferredoxin] + 2 H2O
- 3-ketoacyl-CoA thiolase A, peroxisomal (EC 2.3.1.16), 1 protein: an acyl-CoA + acetyl-CoA = a 3-oxoacyl-CoA + CoA
- 3-ketoacyl-CoA thiolase B, peroxisomal (EC 2.3.1.16), 1 protein: an acyl-CoA + acetyl-CoA = a 3-oxoacyl-CoA + CoA
- Trans-2-enoyl-CoA reductase (EC 1.3.1.38, 1.3.1.44, 1.3.1.86), 1 protein: a 2,3-saturated acyl-CoA + NAD(+) = a (2E)-enoyl-CoA + NADH + H(+); butanoyl-CoA + NAD(+) = (2E)-butenoyl-CoA + NADH + H(+); hexanoyl-CoA + NAD(+) = (2E)-hexenoyl-CoA + NADH + H(+); a (2E)-enoyl-CoA + NADPH + H(+) = a 2,3-saturated acyl-CoA + NADP(+); butanoyl-CoA + NADP(+) = (2E)-butenoyl-CoA + NADPH + H(+); (2E)-hexenoyl-CoA + NADPH + H(+) = hexanoyl-CoA + NADP(+)
- Delta(8)-fatty-acid desaturase (EC 1.14.19.4), 1 protein: an (11Z,14Z)-icosadienoyl-containing glycerolipid + 2 Fe(II)-[cytochrome b5] + O2 + 2 H(+) = an (8Z,11Z,14Z)-icosatrienoyl-containing glycerolipid + 2 Fe(III)-[cytochrome b5] + 2 H2O; an (11Z,14Z,17Z)-icosatrienoyl-containing glycerolipid + 2 Fe(II)-[cytochrome b5] + O2 + 2 H(+) = an (8Z,11Z,14Z,17Z)-eicosatetraenoyl-containing glycerolipid + 2 Fe(III)-[cytochrome b5] + 2 H2O; an (11Z)-eicosenoyl-containing glycerolipid + 2 Fe(II)-[cytochrome b5] + O2 + 2 H(+) = a (8Z,11Z)-eicosadienoyl-containing glycerolipid + 2 Fe(III)-[cytochrome b5] + 2 H2O
- Palmitoyl-[acyl-carrier-protein] 4-desaturase 1, chloroplastic (EC 1.14.19.11, 1.14.19.2), 1 protein: hexadecanoyl-[ACP] + 2 reduced [2Fe-2S]-[ferredoxin] + O2 + 2 H(+) = (4Z)-hexadecenoyl-[ACP] + 2 oxidized [2Fe-2S]-[ferredoxin] + 2 H2O; octadecanoyl-[ACP] + 2 reduced [2Fe-2S]-[ferredoxin] + O2 + 2 H(+) = (9Z)-octadecenoyl-[ACP] + 2 oxidized [2Fe-2S]-[ferredoxin] + 2 H2O
- Stearoyl-[acyl-carrier-protein] 9-desaturase, seed specific, chloroplastic (EC 1.14.19.2), 1 protein: octadecanoyl-[ACP] + 2 reduced [2Fe-2S]-[ferredoxin] + O2 + 2 H(+) = (9Z)-octadecenoyl-[ACP] + 2 oxidized [2Fe-2S]-[ferredoxin] + 2 H2O
- Acyl-[acyl-carrier-protein] desaturase, chloroplastic (EC 1.14.19.-), 1 protein
- 3-ketoacyl-CoA thiolase Dda_1334 (EC 2.3.1.16), 1 protein: an acyl-CoA + acetyl-CoA = a 3-oxoacyl-CoA + CoA
- 3-ketoacyl-CoA thiolase Dda_7173 (EC 2.3.1.16), 1 protein: an acyl-CoA + acetyl-CoA = a 3-oxoacyl-CoA + CoA

Pathway: fatty acid metabolism (lipid metabolism). (part 2 of 2)
